Pathway figure: Current strategied for targeting myeloid cells in cancer
Paper: Targeting myeloid cells to improve cancer immune therapy. Hui Chen, et al. Front Immunol. 2025;16(NA). PMC12350267, F1
Possible Homo sapiens genes, matched automatically to the figure's text: CSF1R, MTOR, SYK, MERTK, AXL, TREM2, CD40

Caption: Current strategied for targeting myeloid cells in cancer. Major signaling pathways and cell surface molecules that contribute to the immunosuppressive functions of myeloid cells serve as therapeutic target for altering myeloid cell roles in cancer. Key molecular targets include the PI3Kγ isoform and receptor tyrosine kinases such as CSF1R, which regulate macrophage recruitment, survival, and polarization. Downstream pathways like mTOR and Syk further modulate metabolic and inflammatory programs in tumor-associated macrophages (TAMs) and myeloid-derived suppressor cells (MDSCs). In addition, immunosuppressive signaling through MerTK and Axl receptors contributes to the maintenance of an anti-inflammatory, tumor-supportive myeloid phenotype. Some strategies also target critical immune checkpoint molecules expressed on myeloid cells—including TREM2, LILRB family members, VISTA, and CD40—that regulate antigen presentation, cytokine secretion, and T cell activation. Together, these signaling nodes coordinate a network of immune evasion strategies employed by tumors through myeloid cell modulation
